alpha-Cyclopiazonate (cpd01940) in ModelSEED biochemistry

formula C20H19N2O3, charge -1, mass 335.0; SMILES C/C([O-])=C1\C(=O)[C@@H]2[C@H]3c4c[nH]c5cccc(c45)C[C@H]3C(C)(C)N2C1=O; InChIKey CNZIQHGDUXRUJS-PTNHGACKSA-M

Synonyms: (1Z)-1-[(6aR,11aS,11bR)-7,7-dimethyl-9,11-dioxo-2,6a,7,11,11a,11b-hexahydro-6H-pyrrolo[1',2':2,3]isoindolo[4,5,6-cd]indol-10(9H)-ylidene]ethanolate; (6aR,10Z,11aS,11bR)-10-(1-hydroxyethylidene)-7,7-dimethyl-6a,7,11a,11b-tetrahydro-6H-pyrrolo[1',2':2,3]isoindolo[4,5,6-cd]indole-9,11(2H,10H)-dione; CPA; Cyclopiazonic acid; alpha-Cyclopiazonic acid; alpha-cyclopiazonate anion; alpha-cyclopiazonate(1-); alpha-cyclopiazonic acid

KEGG C03032; MetaCyc ALPHA-CYCLOPIAZONATE; ChEBI 58256

Formed in:
- beta-Cyclopiazonate + A <=> alpha-Cyclopiazonate + AH2 (rxn06580, EC 1.21.99.1)
- beta-Cyclopiazonate + Acceptor <=> alpha-Cyclopiazonate + Donor-H2 (rxn19228, EC 1.21.99.1)
- beta-Cyclopiazonate + Sulfur-Acceptors <=> 2 H+ + alpha-Cyclopiazonate + Donor-H2 (rxn48915)
Consumed in:
- O2 + alpha-Cyclopiazonate + Reduced flavin <=> H2O + H+ + Flavin + 2-oxocyclopiazonate (rxn48077)